Sulfite metabolism in Escherichia coli DH1
Subsystem of iEcDH1_1363, a genome-scale metabolic model of Escherichia coli DH1. It holds 1 reaction and 1 gene.
The model file names no subsystems; reactions are grouped by the subsystem or pathway that their identifiers have in BiGG, VMH, KEGG or MetaCyc, so a group may be only a fragment of its pathway.

reaction | equation | compartment | EC | gene rule | PMID
CYANST: Cyanide sulfurtransferase | Hydrogen cyanide + Thiosulfate => H+ + Sulfite + Thiocyanate | cytosol | 2.8.1.1 | EcDH1_0289 | -